serine/threonine: Na symporter (C4-dicarboxylate transport protein 2, dctA2, UniProt Q02J03)

Organism: Pseudomonas aeruginosa UCBPP-PA14

Function:
Responsible for the transport of dicarboxylates such as succinate, fumarate, and malate from the periplasm across the membrane.

Transport:
L-Serine: Periplasmic Space => Cytosol; Sodium: Periplasmic Space => Cytosol; transporter in Inner Membrane
L-Serine: Periplasmic Space => Cytosol (Active); transporter in Inner Membrane